Type: protein
Organism: Homo sapiens

Curated causal relations that act on it:
- leukotriene D4(1-) (small molecule) up-regulates the activity of [this protein] by chemical activation.
  Evidence (PMID 31160049; Homo sapiens; Ligand-GPCR dataset): Here we systematically quantified ligand-induced interactions between 148 GPCRs and all 11 unique G alpha subunit C-termini. For each receptor, we probed chimeric G alpha subunit activation via a transforming growth factor-alpha (TGF alpha) shedding response in HEK293 cells lacking endogenous Gq/11- and G12/13- signaling.   We defined positive coupling if any member of the subfamily scored LogRAi ≥ -1 and negative coupling if all of the members scored LogRAi < -1 (Figure 3A-B). ROC analysis gives AUC = 0.78 (Figure S4A) when considering high-confidence known coupling data and suggested a threshold of LogRAi ≥ -1.0 for defining true couplings.   The score associated to this interaction has a LogRAi ≥ -1.0.

Regulated entity: CYSLTR1
Identifier: Q9Y271
Protein name: Cysteinyl leukotriene receptor 1